Pathway: gluconeogenesis
Organism: Staphylococcus aureus (strain NCTC 8325 / PS 47)

Class: Carbohydrate biosynthesis

Member: Fructose-1,6-bisphosphatase class 3, gene fbp (SAOUHSC_02822), UniProt Q2FVB2, EC 3.1.3.11
  beta-D-fructose 1,6-bisphosphate + H2O = beta-D-fructose 6-phosphate + phosphate [RHEA:11064]
  Cofactors: Mn(2+)
  Evidence for the pathway: by sequence model
Member: Phosphoenolpyruvate carboxykinase (ATP), gene pckA (SAOUHSC_01910), UniProt Q2G1W2, EC 4.1.1.49
  oxaloacetate + ATP = phosphoenolpyruvate + ADP + CO2 [RHEA:18617]
  Cofactors: Mn(2+)
  Location: Cytoplasm
  Evidence for the pathway: by sequence model
Member: Glucose-6-phosphate isomerase, gene pgi (SAOUHSC_00900), UniProt Q2FZU0, EC 5.3.1.9
  alpha-D-glucose 6-phosphate = beta-D-fructose 6-phosphate [RHEA:11816]
  Location: Cytoplasm
  Evidence for the pathway: by sequence model
Member: Triosephosphate isomerase, gene tpiA (SAOUHSC_00797), UniProt Q2G030, EC 5.3.1.1
  D-glyceraldehyde 3-phosphate = dihydroxyacetone phosphate [RHEA:18585]
  Location: Cytoplasm
  Evidence for the pathway: by sequence model
